Pathway figure: Prematurely aged immune cells during sepsis contribute to immunosuppressive state
Paper: Unraveling immunosenescence in sepsis: from cellular mechanisms to therapeutics. Yanghanzhao Wang, et al. Cell Death Dis. 2025 Dec;16(1). PMC12084380, F3
Candidate Homo sapiens genes, from OCR of the figure and alias matching: IL33, CXCR4, CD4, CD28, CD27, CD80, MREG

Caption: After a sustained hyperinflammatory response, in addition to fresh neutrophils (Ly6Ghi), many immature neutrophils (Ly6GloCD123hi) with impaired immune functions are also released into the peripheral blood or tissues. Moreover, microbial capture via phagocytic receptor SIGNR 1 on macrophages induces T cell death-dependent histone release. Cytokines induced by histones will selectively deplete mature neutrophils and increase immature neutrophils. Additionally, bacteria-induced aged neutrophils (CXCR4hiCD62Llo) inhibit TNF-α and IFN-γ secretion from T cell via upregulation of PD-L1 and the release of arginse-1. Monocytes, NK cells, more mature DC3s and mergDCs also overexpress PD-L1, and further suppress T cell proliferation. However, mregDCs might be also equipped with antigen-presenting ability due to upregulation of CD80. As shown in the blue zoomed-in section, typhoid toxin from Salmonella induces the upregulation of senescent-related gene p16INK4a. Macrophages exhibit SASP via activation of cGAS-STING signaling pathway, and macrophages-released SASP-related components can trigger T cell to exhibit SASP and inhibit T cell proliferation. Moreover, SASP-related components could further promote SASP in macrophages via phosphorylation of GCN2 and eIF2α. Additionally, inflammatory cytokine storm during sepsis, including IL-33 or S1P, could directly induce thymus involution or atrophy, which results in aberrant aging of T cells and shows adverse impacts on immune surveillance. To be specific, senescent-related genes, such as p16 and p21, are upregulated, while activation and proliferation-related genes, such as Cd27 and Cd28, are downregulated in CD4+ T cells. Bacteria can increase the expression level of p16INK4a in B cells via DNA damage. *Created with BioRender.com
